Pathway figure: Proposed model of tetrandrine-induced apoptosis in prostate cancer
Paper: c-Jun NH2-terminal kinase-induced proteasomal degradation of c-FLIPL/S and Bcl2 sensitize prostate cancer cells to Fas- and mitochondria-mediated apoptosis by tetrandrine. Pankaj Chaudhary, et al. Biochem Pharmacol. ;91(4):457-473. PMC4171211, F11
Automatic matches of the figure's words to Homo sapiens gene names (unchecked): FAS, FADD, BAX, BID

Caption: Proposed model of tetrandrine-induced apoptosis in prostate cancer. Proposed model for the activation of Fas-mediated extrinsic and mitochondria-mediated intrinsic apoptotic signaling pathway induced by tetrandrine.
